# Guanoxan sulfate (USAN)
KEGG drug D04399
Also called: Envacar (TN)

[Properties]
Formula: (C10H13N3O2)2. H2SO4
Exact mass: 512.1689
Mol weight: 512.54

[Efficacy]
Antihypertensive

[Class]
Cardiovascular agent
DG01739  Peripherally-acting antiadrenergic

[Classification]
Anatomical Therapeutic Chemical (ATC) classification > C CARDIOVASCULAR SYSTEM > C02 ANTIHYPERTENSIVES > C02C ANTIADRENERGIC AGENTS, PERIPHERALLY ACTING > C02CC Guanidine derivatives > C02CC03 Guanoxan
Drug groups > Cardiovascular agent > DG01739  Peripherally-acting antiadrenergic

[Comment]
Guanidine derivative, Benzodioxan derivative
ATC code: C02CC03

[Cross-references]
CAS: 5714-04-5
PubChem: 47206282
LigandBox: D04399
